Possible Homo sapiens genes, matched automatically to the figure's text: TNF, FADD, BID, TRADD, BAX
Possible Mus musculus genes, matched automatically to the figure's text: Tnf, Fadd, Bid, Tradd, Bax

Caption: Generalized overview of the extrinsic and intrinsic apoptosis pathways. The extrinsic pathway is initiated by the binding of a tumor necrosis factor (TNF) family ligand to its receptor, followed by activation of downstream signaling proteins. In the intrinsic pathway, cellular stress causes BH3 activation and cytochrome c release. Both pathways activate the effector caspase-3 and promote cell death. Proteins are identified within the text.
Paper: Modulation of Apoptotic Pathways by Human Papillomaviruses (HPV): Mechanisms and Implications for Therapy. Chung-Hsiang Yuan, et al. Viruses. 2012 Dec;4(12):3831-3850. PMC3528293, F1
Pathway figure: Generalized overview of the extrinsic and intrinsic apoptosis pathways
